Pathway figure: Hypothetical model for Gram-negative bacteria induced major innate immune response in horseshoe crabs
Paper: Immune Responses to Gram-Negative Bacteria in Hemolymph of the Chinese Horseshoe Crab, Tachypleus tridentatus . Wei-Feng Wang, et al. Front Immunol. 2020;11:584808. PMC7878551, F6
Text mining of the figure suggests these Homo sapiens genes: LBP, A2M, MYD88

Caption: Hypothetical model for Gram-negative bacteria induced major innate immune response in horseshoe crabs. Firstly, Prochelicerase C is induced by LPS and autocatalytically activated on the surface of the bacteria, whose active form Chelicerase C activates Prochelicerase B and then triggers hemolymph coagulation cascades via activating proclotting enzyme to clotting enzyme. On the other hand, the exocytosis occurs after binding of Chelicerase C with granules hemocyte and subsequent signaling via a G protein-coupled receptor signaling pathway, resulting in the release of various defense molecules, including antimicrobial peptides and coagulation factors. Simultaneously, the coagulin activates the Toll\NF-κB signaling cascade through interacting with tToll, which also leads to the release of antibacterial substances and other immune response.
